Regulon: FucR regulon
Organism: Klebsiella pneumoniae subsp. pneumoniae MGH 78578
Source: RegPrecise 3
Regulator type: Transcription factor
Regulation mode: activator
Size: 8 genes in 3 operons
Method: comparative genomics reconstruction; positions are relative to the first gene's start codon
Biological process: Fucose utilization
Effector: L-fuculose-1-phosphate
Regulator family: DeoR
Regulator locus tag: KPN_03156
Regulog: FucR - Enterobacteriales

Regulated operons:
- aldA. Site: ATGCCCGTTTACGGCAGATTCGTCGCAAACGGGCAA at -218 (score 6.2). Genes: aldA (KPN_01501): Aldehyde dehydrogenase A (EC 1.2.1.22) / Glycolaldehyde dehydrogenase (EC 1.2.1.21).
- fucP-fucI-fucK-fucU-fucR. Site: TTGCCCGTTTTCCACGATATATATTCATTCGGTCAT at -351 (score 7). Genes: fucP (KPN_03152): L-fucose transporter; fucI (KPN_03153): L-fucose isomerase (EC 5.3.1.25); fucK (KPN_03154): L-fuculokinase (EC 2.7.1.51); fucU (KPN_03155): L-fucose mutarotase; fucR (KPN_03156): L-fucose operon activator.
- fucA-fucO. Sites: ATGACCGAATGAATATATATCGTGGAAAACGGGCAA at -290 (score 7); ATGCCCGCTTGATGAAATATTATTAAGAACGGGCAT at -236 (score 5.6). Genes: fucA (KPN_03151): L-fuculose phosphate aldolase (EC 4.1.2.17); fucO (KPN_03150): Lactaldehyde reductase (EC 1.1.1.77).
